YNCH0010C (SGD:S000006567)
Organism: Saccharomyces cerevisiae S288C
Type: Gene Ontology causal activity model

Annotated activities:
- YNCH0010C acts in translational elongation [PMID 9023104]
- YNCH0010C has ribosome binding [PMID 10024171]
- YNCH0010C has triplet codon-amino acid adaptor activity [PMID 9023104]
Other statements:
- YNCH0010C (located in cytosol) [PMID 9023104]